N-Acetyl-beta-D-glucosaminyl-1,3-N-acetyl-D-galactosaminyl-R (cpd11842) in ModelSEED biochemistry

formula C16H27N2O11R, charge 0, mass 424.0; SMILES *O[C@H]1O[C@H](CO)[C@H](O)[C@H](O[C@@H]2O[C@H](CO)[C@@H](O)[C@H](O)[C@H]2NC(C)=O)[C@H]1NC(C)=O

Synonyms: Core 3; N-Acetyl-beta-D-glucosaminyl-(1->3)-N-acetyl-D-galactosaminyl-R; N-Acetyl-beta-D-glucosaminyl-(1->3)-N-acetyl-alpha-D-galactosaminyl-R; N-Acetyl-beta-D-glucosaminyl-1,3-N-acetyl-beta-D-galactosaminyl-R

KEGG C01306; BiGG core3

Formed in:
- UDP-N-acetylglucosamine + N-Acetyl-D-galactosaminyl-R <=> UDP + H+ + N-Acetyl-beta-D-glucosaminyl-1,3-N-acetyl-D-galactosaminyl-R (rxn06396, EC 2.4.1.147)
- UDP-N-acetylglucosamine + N-Acetyl-D-galactosaminyl-polypeptide <=> UDP + H+ + N-Acetyl-beta-D-glucosaminyl-1,3-N-acetyl-D-galactosaminyl-R (rxn39401)
Consumed in:
- UDP-N-acetylglucosamine + N-Acetyl-beta-D-glucosaminyl-1,3-N-acetyl-D-galactosaminyl-R <=> UDP + H+ + N-Acetyl-beta-D-glucosaminyl-1,6-(N-acetyl-beta-D-glucosaminyl-1,3)- N-acetyl-D-galactosaminyl-R (rxn06397, EC 2.4.1.148)